7-deoxyloganetic acid glucosyltransferase
EC 2.4.1.323
Class: Transferases > Glycosyltransferases > Hexosyltransferases
Systematic name: UDP-alpha-D-glucose:7-deoxyloganetate O-D-glucosyltransferase
Also called: UGT8

## Reaction
  UDP-alpha-D-glucose + 7-deoxyloganetate = UDP + 7-deoxyloganate

## Reactions in KEGG
  UDP-glucose + 7-Deoxyloganetate <=> UDP + 7-Deoxyloganate (R10834)

## Substrates
  UDP-alpha-D-glucose; 7-deoxyloganetate

## Products
  UDP; 7-deoxyloganate

## Pathways
  Monoterpenoid biosynthesis (map00902)
  Biosynthesis of secondary metabolites (map01110)

## Comment
  Isolated from the plant Catharanthus roseus (Madagascar periwinkle). Involved in loganin and secologanin biosynthesis. Does not react with 7-deoxyloganetin. cf. EC 2.4.1.324 7-deoxyloganetin glucosyltransferase.

## Orthologs
  7-deoxyloganetic acid glucosyltransferase (UGT8, UGT709C2, K21373)

## History
  EC 2.4.1.323 created 2014

## References
  Asada K et al. A 7-deoxyloganetic acid glucosyltransferase contributes a key step in secologanin biosynthesis in Madagascar periwinkle. Plant Cell 25:4123-34 (2013) PMID:24104568
